monocarboxylic acid amide (Saccharomyces cerevisiae): relations recorded in KEGG
These relations were computed from reaction records, so a cited paper may support only one of the underlying steps.

monocarboxylic acid amide is used to produce ammonia; monocarboxylic acid anion.